tryptophan degradation

Organism: Saccharomyces cerevisiae S288C
Source: YeastPathways SGD 22.5

Reaction steps:
1. L-glutamate + (indol-3-yl)pyruvate <=> 2-oxoglutarate + L-tryptophan (EC 2.6.1.1, 2.6.1.27; TRYPTOPHAN-AMINOTRANSFERASE-RXN)
   enzyme: L-tryptophan:2-oxoglutarate aminotransferase, encoded by ARO8 (YGL202W); cofactors: pyridoxal 5'-phosphate; evidence: experimental, PMID 9491082
   follows step 2
2. L-tryptophan + keto-phenylpyruvate <=> (indol-3-yl)pyruvate + L-phenylalanine (EC 2.6.1.28; 2.6.1.28-RXN)
   enzyme: L-tryptophan:phenylpyruvate aminotransferas, encoded by ARO9 (YHR137W); evidence: experimental, PMID 9491082
3. H+ + (indol-3-yl)pyruvate => CO2 + (indol-3-yl)acetaldehyde (EC 4.1.1.74; 4.1.1.74-RXN)
   enzyme: indole-3-pyruvate carboxy-lyase, encoded by PDC6 (YGR087C), PDC5 (YLR134W), PDC1 (YLR044C); evidence: experimental, PMID 12499363
   enzyme: 3-(indol-3-yl)pyruvate carboxy-lyase, encoded by ARO10 (YDR380W); evidence: experimental, PMID 12499363. Note: Dickinson et al have shown that any one of the family of decarboxylase-like enzymes encoded by PDC1, PDC5, PDC6 or ARO10 can catalyze the decarboxylation step in amino acid catabolism (decarboxylation of the deaminated amino acid into an aldehyde) in the yeast Saccharomyces cerevisiae [PMID 12499363].
4. H+ + NADH + (indol-3-yl)acetaldehyde => indole-3-ethanol + NAD+ (EC 1.1.1.190; 1.1.1.190-RXN)
   enzyme: indole-3-ethanol dehydrogenase, encoded by ADH5 (YBR145W), ADH4 (YGL256W), ADH3 (YMR083W), ADH2 (YMR303C), ADH1 (YOL086C); evidence: experimental, PMID 12499363
   enzyme: indole-3-ethanol:NAD+ oxidoreductase, encoded by SFA1 (YDL168W); evidence: experimental, PMID 12499363. Note: Dickinson et al have shown that any one of the ethanol dehydrogenases (Adh1, Adh2, Adh3, Adh4, Adh5), as well as the formaldehyde dehydrogenase Sfa1, can catalyze the final step of amino acid catabolism (conversion of an aldehyde to a long chain or complex alcohol) in the yeast Saccharomyces cerevisiae [PMID 12499363].

Genes (12): ARO8, ARO9, PDC6, PDC5, PDC1, ARO10, ADH5, ADH4, ADH3, ADH2, ADH1, SFA1

Identifier: PWY3O-214
Synonyms: trp degradation; Ehrlich pathway; fusel alcohol biosynthesis; indole-3-ethanol biosynthesis
Pathway class: L-tryptophan Degradation
Evidence: experimental
References: PMID 12499363, 9491082, 9491083, 6763508

Summary:
While Saccharomyces cerevisiae can use most amino acids as their sole nitrogen source, they can only use a few amino acids as a carbon source to support growth. This is in contrast to most eukaryotes and some fungi, which can metabolize amino acids completely, utilizing them as sole sources of carbon and nitrogen. S. cerevisiae degrade the aromatic amino acids (tryptophan, phenylalanine, and tyrosine) and the branched-chain amino acids (valine, leucine, and iso-leucine) via the Ehrlich pathway [PMID 10989420]. This pathway is comprised of the following steps: 1) deamination of the amino acid to the corresponding alpha-keto acid; 2) decarboxylation of the resulting alpha-keto acid to the respective aldehyde; and, 3) reduction of the aldehyde to form the corresponding long chain or complex alcohol, known as a fusel alcohol or fusel oil [PMID 10989420]. Fusel alcohols are important flavor and aroma compounds in yeast-fermented food products and beverages (as reported in [PMID 9546164].

The primary aminotransferase in tryptophan degradation is postulated to be Aro9p [PMID 6763508]. In vitro studies demonstrated that Aro9p is active with phenylpyruvate, pyruvate, or p-hydroxyphenylpyruvate, but not 2-oxoglutarate as the amino acceptor [PMID 6763508]. Aro9p is induced by aromatic amino acids and is subject to nitrogen regulation [PMID 6763508, 10207060]. The decarboxylase encoding gene ARO10 appears to be transcriptionally regulated in a similar fashion[PMID 10207060]. Gap1p, a general amino acid permease, and Wap1p, an inducible amino acid permease with wide substrate specificity, appear to be the main uptake systems for utilizing aromatic amino acids [PMID 10207060].
